Pathway figure: Hepatic SAMe metabolism
Paper: SAMe and HuR in Liver Physiology. Laura Gomez-Santos, et al. Methods Mol Biol. ;826:133-149. PMC4447114, F1

Caption: Hepatic SAMe metabolism. SAMe is synthesized in the cytosol of every cell. However, SAMe synthesis and utilization occurs mainly in the liver. SAMe is generated from methionine and ATP in a reaction catalyzed by MAT (1). MTA is produced from SAMe through the polyamine biosynthetic pathway, and this compound is metabolized solely by MTA-phosphorylase to yield 5-methylthioribose-1-phosphate and adenine, a crucial step in the methionine and purine salvage pathways, respectively. In transmethylation, SAMe donates its methyl group to a large variety of acceptor molecules in reactions catalyzed by dozens of methyltransferases. The most abundant of these methyltransferases in mammalian liver is GNMT (2). SAH is generated as a product of transmethylation and is hydrolyzed to form homocysteine (Hcy) and adenosine through a reversible reaction catalyzed by SAH hydrolase (3). Hcy lies at the junction of two intersecting pathways: the transsulfuration pathway : In the liver, Hcy forms cysteine via a two-step enzymatic process catalyzed by cystathionineβ-synthase (CBS) (4) and cystathionase (5), which converts the sulfur atom of methionine to cysteine and glutathione; and the remethylation pathway : homocysteine can be remethylated to form methionine by two different enzymes, methionine synthase (MS) (6), and betaine homocysteine methyltransferase (BHMT) (7), and is coupled to the folate cycle. In this cycle, tetrahydrofolate (THF) is converted to 5,10-methylenetetrahydrofolate (5,10-MTHF) by the enzyme methylene Tetrahydrofolate synthase (8) and then to 5-methyl-tetrahydrofolate (5-MTHF) by the enzyme methylene Tetrahydrofolate reductase (MTHFR) (9).
